Pathway figure: Mechanism of drug resistance for KRAS targeted therapy
Paper: Novel paradigms in KRAS targeting: Unveiling strategies to combat drug resistance. Xiyuan Luo, et al. Chin Med J (Engl). 2025 Aug 18;138(18). PMC12453332, F4
Candidate Homo sapiens genes, from OCR of the figure and alias matching: KRAS, TP53, NFE2L2, STK11, SMARCA4, CDKN2A, KEAP1, HRAS, NRAS, CDK1, CDK4, CDK2

Caption: The mechanism of drug resistance for KRAS targeted therapy. (A) Tumor genetic heterogeneity. (B) Restoration of the vertical signaling pathway. (C) Epithelial-mesenchymal transition. (D) Alterations in the tumor immune microenvironment. (E) Cell cycle dysregulation. CAF: Cancer-associated fibroblasts; CDKN2A: Cyclin dependent kinase inhibitor 2A; EMT: Epithelial-mesenchymal- transition factor; GM-CSF: Granulocyte-macrophage colony-stimulating factor; HRAS: Harvey rat sarcoma viral oncogene homolog; IL-10: Interleukin-10; AKT: Serine/threonine-protein kinase; KEAP1: Kelch-like ECH-associated protein 1; KRAS: Kirsten rat sarcoma virus homolog; MAPK: Mitogen-activated protein kinase kinase; MDSC: Myeloid-derived suppressor cells; NFE2L2: Nuclear factor erythroid 2-related factor 2; NRAS: Neuroblastoma rat sarcoma viral oncogene homolog; PI3K: Phosphatidylinositol 3-kinase; PHLDA: Pleckstrin homology-like domain family A; RTK: Receptor tyrosine kinase; SHP2: Src homology 2 domain-containing protein tyrosine phosphatase 2; SMARCA4: SWI/SNF related BAF chromatin remodeling complex subunit ATPase 4; SPRY: Sprouty RTK signaling antagonist; STK11: Serine/threonine kinase 11; TP53: Tumor protein 53; USP: Ubiquitin specific peptidase
